Curated lipid reactions of one Bacillus subtilis subsp. subtilis str. 168 enzyme (SwissLipids):

- 1 3-oxobutanoyl-[ACP] + 1 acetyl-[ACP] + 1 H2O => 1 (3S)-hydroxy-3-methylglutaryl-[ACP] + 1 H+ + 1 holo-[ACP] [RHEA:52937]

Together, these records describe pksG (Polyketide biosynthesis 3-hydroxy-3-methylglutaryl-ACP synthase PksG, P40830), Bacillus subtilis subsp. subtilis str. 168.